Organism: Mammalia
Source: CORUM 5.0

Subunits:
- NCOA1
- Rxrb
- Thrb

Complex: NCOA1-Rxrb-Thrb complex